Reaction: 4 H(+) + 2-oxospirilloxanthin + 4 Reduced-ferredoxins + 2 O2 = 4 Oxidized-ferredoxins + 2,2'-dioxospirilloxanthin + 3 H2O
Mass and charge balanced.
Compounds:
- H(+) (MNXM1; mnx:PROTON), H, charge 1, SMILES [H+]
- 2-oxospirilloxanthin (MNXM5487; chebi:64792), C42H58O3, charge 0, SMILES COC(C)(C)C/C=C/C(C)=C/C=C/C(C)=C/C=C/C(C)=C/C=C/C=C(C)/C=C/C=C(C)/C=C/C=C(C)/C=C/C(=O)C(C)(C)OC
- Reduced-ferredoxins (MNXM681091; seedM:cpd28082), Fe2S2*8, charge 5, SMILES [*][*][Fe+2]1([*][*])S[Fe+3]([*][*])([*][*])S1
- O2 (MNXM735438; chebi:15379), O2, charge 0, SMILES O=O
- Oxidized-ferredoxins (MNXM588581; seedM:cpd27757), Fe2S2*8, charge 6, SMILES [*][*][Fe+3]1([*][*])S[Fe+3]([*][*])([*][*])S1
- 2,2'-dioxospirilloxanthin (MNXM8037; chebi:64793), C42H56O4, charge 0, SMILES COC(C)(C)C(=O)/C=C/C(C)=C/C=C/C(C)=C/C=C/C(C)=C/C=C/C=C(C)/C=C/C=C(C)/C=C/C=C(C)/C=C/C(=O)C(C)(C)OC
- H2O (WATER; mnx:WATER), H2O, charge 0, SMILES [H]O[H]

The same reaction in each source database:
- ModelSEED: 2 O2 + 4 H+ + 2-Ketospirilloxanthin + 4 Reduced-ferredoxins = 3 H2O + 2,2'-Diketospirilloxanthin + 4 Oxidized-ferredoxins

Names: spheroidene monooxygenase
EC numbers: 1.14.15.9 (spheroidene monooxygenase)
Source identifiers: ModelSEED rxn42314
MetaNetX MNXR184537
